Calcium Carbonate
Rattus norvegicus, Comparative Toxicogenomics Database, MeSH D002119

Interactions in context:
- Calcium Carbonate inhibits the reaction [[Cadmium Chloride results in increased abundance of Cadmium] which results in increased expression of CACNA1G mRNA] (PMID 37244046)
- Calcium Carbonate inhibits the reaction [[Cadmium Chloride results in increased abundance of Cadmium] which results in increased expression of CACNA1G protein] (PMID 37244046)
- Calcium Carbonate promotes the reaction [Cholecalciferol inhibits the reaction [[Cadmium Chloride results in increased abundance of Cadmium] which results in increased expression of CACNA1G mRNA]] (PMID 37244046)
- Calcium Carbonate promotes the reaction [Cholecalciferol inhibits the reaction [[Cadmium Chloride results in increased abundance of Cadmium] which results in increased expression of CACNA1G protein]] (PMID 37244046)
- Calcium Carbonate promotes the reaction [Cholecalciferol inhibits the reaction [[Cadmium Chloride results in increased abundance of Cadmium] which results in decreased expression of CACNA1S mRNA]] (PMID 37244046)
- Calcium Carbonate promotes the reaction [Cholecalciferol inhibits the reaction [[Cadmium Chloride results in increased abundance of Cadmium] which results in decreased expression of CACNA1S protein]] (PMID 37244046)
- Calcium Carbonate promotes the reaction [Cholecalciferol inhibits the reaction [[Cadmium Chloride results in increased abundance of Cadmium] which results in increased expression of CALM1 mRNA]] (PMID 37244046)
- Calcium Carbonate promotes the reaction [Cholecalciferol inhibits the reaction [[Cadmium Chloride results in increased abundance of Cadmium] which results in increased expression of CALM1 protein]] (PMID 37244046)
- Calcium Carbonate promotes the reaction [Cholecalciferol inhibits the reaction [[Cadmium Chloride results in increased abundance of Cadmium] which results in increased expression of CAMK2A mRNA]] (PMID 37244046)
- Calcium Carbonate promotes the reaction [Cholecalciferol inhibits the reaction [[Cadmium Chloride results in increased abundance of Cadmium] which results in increased expression of CAMK2A protein]] (PMID 37244046)
- Calcium Carbonate inhibits the reaction [[Cadmium Chloride results in increased abundance of Cadmium] which results in increased expression of CYP24A1 mRNA] (PMID 37244046)
- Calcium Carbonate inhibits the reaction [[Cadmium Chloride results in increased abundance of Cadmium] which results in increased expression of CYP24A1 protein] (PMID 37244046)
- Calcium Carbonate promotes the reaction [Cholecalciferol inhibits the reaction [[Cadmium Chloride results in increased abundance of Cadmium] which results in increased expression of CYP24A1 mRNA]] (PMID 37244046)
- Calcium Carbonate promotes the reaction [Cholecalciferol inhibits the reaction [[Cadmium Chloride results in increased abundance of Cadmium] which results in increased expression of CYP24A1 protein]] (PMID 37244046)
- Calcium Carbonate promotes the reaction [Cholecalciferol inhibits the reaction [[Cadmium Chloride results in increased abundance of Cadmium] which results in decreased expression of CYP27B1 mRNA]] (PMID 37244046)
- Calcium Carbonate promotes the reaction [Cholecalciferol inhibits the reaction [[Cadmium Chloride results in increased abundance of Cadmium] which results in decreased expression of CYP27B1 protein]] (PMID 37244046)
- Calcium Carbonate promotes the reaction [Cholecalciferol inhibits the reaction [[Cadmium Chloride results in increased abundance of Cadmium] which results in increased expression of GC mRNA]] (PMID 37244046)
- Calcium Carbonate promotes the reaction [Cholecalciferol inhibits the reaction [[Cadmium Chloride results in increased abundance of Cadmium] which results in increased expression of GC protein]] (PMID 37244046)
- Calcium Carbonate promotes the reaction [Cholecalciferol inhibits the reaction [[Cadmium Chloride results in increased abundance of Cadmium] which results in increased expression of HAVCR1 mRNA]] (PMID 37244046)
- Calcium Carbonate promotes the reaction [Cholecalciferol inhibits the reaction [[Cadmium Chloride results in increased abundance of Cadmium] which results in increased expression of HAVCR1 protein]] (PMID 37244046)
- Calcium Carbonate inhibits the reaction [[Cadmium Chloride results in increased abundance of Cadmium] which results in decreased expression of IL10 protein] (PMID 37244046)
- Calcium Carbonate inhibits the reaction [[Cadmium Chloride results in increased abundance of Cadmium] which results in increased expression of IL1B protein] (PMID 37244046)
- Calcium Carbonate inhibits the reaction [[Cadmium Chloride results in increased abundance of Cadmium] which results in increased expression of IL6 protein] (PMID 37244046)
- Calcium Carbonate promotes the reaction [Cholecalciferol inhibits the reaction [[Cadmium Chloride results in increased abundance of Cadmium] which results in increased expression of ITPR1 mRNA]] (PMID 37244046)
- Calcium Carbonate promotes the reaction [Cholecalciferol inhibits the reaction [[Cadmium Chloride results in increased abundance of Cadmium] which results in increased expression of ITPR1 protein]] (PMID 37244046)
- Calcium Carbonate promotes the reaction [Cholecalciferol inhibits the reaction [[Cadmium Chloride results in increased abundance of Cadmium] which results in increased expression of LCN2 mRNA]] (PMID 37244046)
- Calcium Carbonate promotes the reaction [Cholecalciferol inhibits the reaction [[Cadmium Chloride results in increased abundance of Cadmium] which results in increased expression of LCN2 protein]] (PMID 37244046)
- Calcium Carbonate promotes the reaction [Cholecalciferol inhibits the reaction [[Cadmium Chloride results in increased abundance of Cadmium] which results in increased expression of NOS2 mRNA]] (PMID 37244046)
- Calcium Carbonate promotes the reaction [Cholecalciferol inhibits the reaction [[Cadmium Chloride results in increased abundance of Cadmium] which results in increased expression of NOS2 protein]] (PMID 37244046)
- Calcium Carbonate promotes the reaction [Cholecalciferol inhibits the reaction [[Cadmium Chloride results in increased abundance of Cadmium] which results in increased expression of RYR1 mRNA]] (PMID 37244046)
- Calcium Carbonate promotes the reaction [Cholecalciferol inhibits the reaction [[Cadmium Chloride results in increased abundance of Cadmium] which results in increased expression of RYR1 protein]] (PMID 37244046)
- Calcium Carbonate promotes the reaction [Cholecalciferol inhibits the reaction [[Cadmium Chloride results in increased abundance of Cadmium] which results in decreased expression of S100A1 mRNA]] (PMID 37244046)
- Calcium Carbonate promotes the reaction [Cholecalciferol inhibits the reaction [[Cadmium Chloride results in increased abundance of Cadmium] which results in decreased expression of S100A1 protein]] (PMID 37244046)
- Calcium Carbonate inhibits the reaction [[Cadmium Chloride results in increased abundance of Cadmium] which results in increased expression of S100B mRNA] (PMID 37244046)
- Calcium Carbonate inhibits the reaction [[Cadmium Chloride results in increased abundance of Cadmium] which results in increased expression of S100B protein] (PMID 37244046)
- Calcium Carbonate promotes the reaction [Cholecalciferol inhibits the reaction [[Cadmium Chloride results in increased abundance of Cadmium] which results in increased expression of S100B mRNA]] (PMID 37244046)
- Calcium Carbonate promotes the reaction [Cholecalciferol inhibits the reaction [[Cadmium Chloride results in increased abundance of Cadmium] which results in increased expression of S100B protein]] (PMID 37244046)
- Calcium Carbonate promotes the reaction [Cholecalciferol inhibits the reaction [[Cadmium Chloride results in increased abundance of Cadmium] which results in increased expression of TGFB1 mRNA]] (PMID 37244046)
- Calcium Carbonate promotes the reaction [Cholecalciferol inhibits the reaction [[Cadmium Chloride results in increased abundance of Cadmium] which results in increased expression of TGFB1 protein]] (PMID 37244046)
- Calcium Carbonate promotes the reaction [Cholecalciferol inhibits the reaction [[Cadmium Chloride results in increased abundance of Cadmium] which results in decreased expression of VDR mRNA]] (PMID 37244046)
- Calcium Carbonate promotes the reaction [Cholecalciferol inhibits the reaction [[Cadmium Chloride results in increased abundance of Cadmium] which results in decreased expression of VDR protein]] (PMID 37244046)

Effects on cell and tissue processes:
- Calcium Carbonate inhibits the reaction [[Cadmium Chloride results in increased abundance of Cadmium] which results in increased membrane lipid catabolic process], in Kidney (PMID 37244046)
- Calcium Carbonate inhibits the reaction [[Cadmium Chloride results in increased abundance of Cadmium] which results in increased negative regulation of catalase activity], in Kidney (PMID 37244046)
- Calcium Carbonate inhibits the reaction [[Cadmium Chloride results in increased abundance of Cadmium] which results in increased negative regulation of glutathione peroxidase activity], in Kidney (PMID 37244046)
- Calcium Carbonate inhibits the reaction [Sodium results in increased regulation of blood pressure], in Cardiovascular System (PMID 2307805)
